ACIN1: pathway-derived functional interactions
Reactome functional interaction network. Organism: Homo sapiens.

- ACIN1 acts on [catalysis, same complex, shared input] AQR, BCAS2, BUD31, CACTIN, CASC3, CCDC12, CDC5L, CRNKL1, CTNNBL1, CWC15, CWC22, CWC25, CWC27, DDX41, DHX16, DHX35, DHX38, DHX8, EIF4A3, FAM32A, FAM50A, GPATCH1, GPKOW, HSPA8, ISY1, LENG1, MAGOH, MAGOHB, NKAP, NSRP1, PLRG1, PPIE, PPIG, PPIL1, PPIL2, PPIL3, PPIL4, PPWD1, PRCC, PRKRIP1, PRPF18, PRPF19, RBM22, RBM8A, RNF113A, SDE2, SLU7, SNW1, STEEP1, SYF2, UPF3B, WDR70, XAB2, YJU2, ZNF830.
- ACIN1 acts on [catalysis, shared input] CWF19L2, GCFC2, TFIP11.
- ACIN1 acts on and is acted on by [catalysis, same complex, shared input] DHX15, PQBP1, WBP11.
- ACIN1 is acted on by [catalysis, same complex, shared input] ALYREF, C9ORF78, CDC40, CHERP, DDX23, DDX39B, DDX42, DDX46, DDX5, DHX9, EFTUD2, FUS, GTF2F1, GTF2F2, HNRNPA1, HNRNPA2B1, HNRNPA3, HNRNPC, HNRNPD, HNRNPF, HNRNPH1, HNRNPH2, HNRNPK, HNRNPL, HNRNPM, HNRNPR, HNRNPU, IK, MTREX, NCBP1, NCBP2, PCBP1, PCBP2, PHF5A, POLR2A, POLR2B, POLR2C, POLR2D, POLR2E, POLR2F, POLR2G, POLR2H, POLR2I, POLR2J, POLR2K, POLR2L, PRPF6, PRPF8, PTBP1, PUF60, RBM10, RBM17, RBMX, SF3A1, SF3A2, SF3A3, SF3B1, SF3B2, SF3B3, SF3B4, SF3B5, SF3B6, SMNDC1, SMU1, SNRNP200, SNRNP40, SNRPA1, SNRPB, SNRPB2, SNRPD1, SNRPD2, SNRPD3, SNRPE, SNRPF, SNRPG, SNRPN, SRRM1, SRRM2, SRRT, SRSF1, SRSF10, SRSF11, SRSF12, SRSF2, SRSF3, SRSF4, SRSF5, SRSF6, SRSF7, SRSF8, SRSF9, TCERG1, TRA2B, TXNL4A, U2AF1, U2AF1L4, U2AF2, U2SURP, YBX1.
- ACIN1 is acted on by [catalysis, shared input] LSM2, LSM3, LSM4, LSM5, LSM6, LSM7, LSM8, PPIH, PRP4K, PRPF3, PRPF31, PRPF4, PRPF40A, RBM25, RBM39, RBM42, RBM5, SART1, SNRNP27, SNRNP70, SNRPA, SNRPC, SNU13, USP39.
- ACIN1 is acted on by [catalysis] CASP3.
- ACIN1 is acted on by [expression control] NR3C1.
- ACIN1 is functionally linked, without direction, to [same complex, shared input] BUD13, MFAP1, PRPF38A, RBMX2, SNIP1, UBL5, WBP4, ZMAT2.
- ACIN1 is functionally linked, without direction, to [same complex] RNPS1, SAP18.